MNXR192428: FMNH2 dependent monooxygenase

Reaction: FMNH2 (MNXM1107623) + H(+) (MNXM1) + taurine (MNXM282) + O2 (MNXM735438) = FMN (MNXM1364147) + aminoacetaldehyde (MNXM2212) + sulfite (MNXM726339) + H2O (WATER)
Mass and charge balanced.
Compounds:
- FMNH2 (MNXM1107623; chebi:57618), C17H21N4O9P, charge -2, SMILES CC1=C(C)C=C2C(=C1)NC1=C(NC(=O)NC1=O)N2C[C@H](O)[C@H](O)[C@H](O)COP(=O)([O-])[O-]
- H(+) (MNXM1; mnx:PROTON), H, charge 1, SMILES [H+]
- taurine (MNXM282; chebi:507393), C2H7NO3S, charge 0, SMILES [NH3+]CCS(=O)(=O)[O-]
- O2 (MNXM735438; chebi:15379), O2, charge 0, SMILES O=O
- FMN (MNXM1364147; chebi:17621), C17H21N4O9P, charge 0, SMILES CC1=C(C)C=C2C(=C1)N=C1C(=O)NC(=O)N=C1N2C[C@H](O)[C@H](O)[C@H](O)COP(=O)(O)O
- aminoacetaldehyde (MNXM2212; chebi:58213), C2H6NO, charge 1, SMILES [NH3+]CC=O
- sulfite (MNXM726339; chebi:17359), O3S, charge -2, SMILES O=S([O-])[O-]
- H2O (WATER; mnx:WATER), H2O, charge 0, SMILES [H]O[H]
EC numbers: 1.14.14.5 (alkanesulfonate monooxygenase)

The same reaction in each source database:
- BiGG FDMOtau (FMNH2 dependent monooxygenase): Aminoacetaldehyde + FMN C17H19N4O9P + H+ + H2O H2O + Sulfite = Reduced FMN + O2 O2 + Taurine C2H7NO3S
- ModelSEED rxn05737 (RXN0-6973.c; FMN-dependent monooxygenase (taurine); FMNH2-dependent monooxygenase; FMNH2-dependent monooxygenase (butanesulfonate)): O2 + Taurine + FMNH2 = H2O + FMN + Sulfite + Aminoacetaldehyde
- VMH TFMO2: O2 + Taurine + Reduced FMN => h + Water + Aminoacetaldehyde + FMN + Sulfite
